Functional roles, each with the reactions it catalyses.

ATP synthase A chain (EC 3.6.3.14)
  rxn10042: ADP [inside] + Phosphate [inside] + 4 H+ [outside] <=> H2O [inside] + ATP [inside] + 3 H+ [inside]
ATP synthase B chain (EC 3.6.3.14)
  rxn10042: ADP [inside] + Phosphate [inside] + 4 H+ [outside] <=> H2O [inside] + ATP [inside] + 3 H+ [inside]
ATP synthase C chain (EC 3.6.3.14)
  rxn10042: ADP [inside] + Phosphate [inside] + 4 H+ [outside] <=> H2O [inside] + ATP [inside] + 3 H+ [inside]
ATP synthase alpha chain (EC 3.6.3.14)
  rxn10042: ADP [inside] + Phosphate [inside] + 4 H+ [outside] <=> H2O [inside] + ATP [inside] + 3 H+ [inside]
ATP synthase beta chain (EC 3.6.3.14)
  rxn10042: ADP [inside] + Phosphate [inside] + 4 H+ [outside] <=> H2O [inside] + ATP [inside] + 3 H+ [inside]
ATP synthase delta chain (EC 3.6.3.14)
  rxn10042: ADP [inside] + Phosphate [inside] + 4 H+ [outside] <=> H2O [inside] + ATP [inside] + 3 H+ [inside]
ATP synthase epsilon chain (EC 3.6.3.14)
  rxn10042: ADP [inside] + Phosphate [inside] + 4 H+ [outside] <=> H2O [inside] + ATP [inside] + 3 H+ [inside]
ATP synthase gamma chain (EC 3.6.3.14)
  rxn10042: ADP [inside] + Phosphate [inside] + 4 H+ [outside] <=> H2O [inside] + ATP [inside] + 3 H+ [inside]
ATP synthase protein I
  rxn10042: ADP [inside] + Phosphate [inside] + 4 H+ [outside] <=> H2O [inside] + ATP [inside] + 3 H+ [inside]

These steps belong to the SEED subsystem F0F1-type ATP synthase.
Class: Respiration > ATP synthases